# FOXN2 (forkhead box N2)

Organism: Homo sapiens
Source: CollecTRI2
Regulator class: DNA-binding transcription factor
Content: signed links from curated resources and from text mining of abstracts (ExTRI2); counts in brackets are statements of an increase or a decrease

Activated targets (1):
- ZHX1 (zinc fingers and homeoboxes 1): ExTRI2; PMID 28142295

Repressed targets (2):
- VIM (vimentin): ExTRI2; PMID 30320371
- ZEB1 (zinc finger E-box binding homeobox 1): ExTRI2; PMID 30320371

Targets with no sign in the literature, given a positive sign by the database's default rules (1):
- SNAI2 (snail family transcriptional repressor 2): ExTRI2; PMID 30655703
